Curated chemical-gene interactions, Comparative Toxicogenomics Database
Organism: Rattus norvegicus

Interactions in context:
- 2-(2-amino-3-methoxyphenyl)-4H-1-benzopyran-4-one inhibits the reaction [the compound inhibits the reaction [Rotenone results in decreased expression of KLF4 protein]] (PMID 37224993)
- the compound inhibits the reaction [Rotenone results in decreased expression of KLF4 protein] (PMID 37224993)
- 2-(2-amino-3-methoxyphenyl)-4H-1-benzopyran-4-one inhibits the reaction [the compound inhibits the reaction [Rotenone results in decreased phosphorylation of MAPK7 protein]] (PMID 37224993)
- the compound inhibits the reaction [Rotenone results in decreased phosphorylation of MAPK7 protein] (PMID 37224993)
- 2-(2-amino-3-methoxyphenyl)-4H-1-benzopyran-4-one inhibits the reaction [the compound inhibits the reaction [Rotenone results in decreased expression of NFE2L2 protein]] (PMID 37224993)
- the compound inhibits the reaction [Rotenone results in decreased expression of NFE2L2 protein] (PMID 37224993)
- 2-(2-amino-3-methoxyphenyl)-4H-1-benzopyran-4-one inhibits the reaction [the compound inhibits the reaction [Rotenone results in increased phosphorylation of SNCA protein]] (PMID 37224993)
- the compound inhibits the reaction [Rotenone results in increased phosphorylation of SNCA protein] (PMID 37224993)
- 2-(2-amino-3-methoxyphenyl)-4H-1-benzopyran-4-one inhibits the reaction [the compound inhibits the reaction [Rotenone results in increased expression of SQSTM1 protein]] (PMID 37224993)
- the compound inhibits the reaction [Rotenone results in increased expression of SQSTM1 protein] (PMID 37224993)
- 2-(2-amino-3-methoxyphenyl)-4H-1-benzopyran-4-one inhibits the reaction [the compound inhibits the reaction [Rotenone results in decreased expression of TH protein]] (PMID 37224993)
- the compound inhibits the reaction [Rotenone results in decreased expression of TH protein] (PMID 37224993)

Effects on cell and tissue processes:
- 2-(2-amino-3-methoxyphenyl)-4H-1-benzopyran-4-one inhibits the reaction [the compound inhibits the reaction [Rotenone results in decreased cell redox homeostasis]], in Corpus Striatum (PMID 37224993)
- the compound inhibits the reaction [Rotenone results in decreased cell redox homeostasis], in Corpus Striatum (PMID 37224993)
- 2-(2-amino-3-methoxyphenyl)-4H-1-benzopyran-4-one inhibits the reaction [the compound inhibits the reaction [Rotenone results in increased glial cell activation]], in Corpus Striatum, Substantia Nigra (PMID 37224993)
- the compound inhibits the reaction [Rotenone results in increased glial cell activation], in Corpus Striatum, Substantia Nigra (PMID 37224993)
- 2-(2-amino-3-methoxyphenyl)-4H-1-benzopyran-4-one inhibits the reaction [the compound inhibits the reaction [Rotenone results in increased negative regulation of autophagy]], in Corpus Striatum (PMID 37224993)
- the compound inhibits the reaction [Rotenone results in increased negative regulation of autophagy], in Corpus Striatum (PMID 37224993)
- 2-(2-amino-3-methoxyphenyl)-4H-1-benzopyran-4-one inhibits the reaction [the compound inhibits the reaction [Rotenone results in increased positive regulation of lipid catabolic process]], in Corpus Striatum (PMID 37224993)
- the compound inhibits the reaction [Rotenone results in increased positive regulation of lipid catabolic process], in Corpus Striatum (PMID 37224993)
- 2-(2-amino-3-methoxyphenyl)-4H-1-benzopyran-4-one inhibits the reaction [the compound inhibits the reaction [Rotenone results in increased positive regulation of neuron death]], in Corpus Striatum, Substantia Nigra (PMID 37224993)
- the compound inhibits the reaction [Rotenone results in increased positive regulation of neuron death], in Corpus Striatum, Substantia Nigra (PMID 37224993)

Compound: Aprepitant (MeSH D000077608)
